F-box protein 41
KEGG ortholog K10316
Symbol: FBXO41

Functional classification:
* KEGG Orthology (KO) > Brite Hierarchies > Protein families: genetic information processing > Ubiquitin system
* Ubiquitin system > Ubiquitin ligases (E3) > Multi subunit type E3 > SCF complex > Target recognizing subunit (F-box)

Genes in model organisms:
* Homo sapiens (human): FBXO41
* Mus musculus (house mouse): Fbxo41
* Rattus norvegicus (rat): Fbxo41
* Danio rerio (zebrafish): si:ch73-290k24.5, fbxo41

References:
* Mukherjee C et al. Loss of the neuron-specific F-box protein FBXO41 models an ataxia-like phenotype in mice with neuronal migration defects and degeneration in the cerebellum. J Neurosci 35:8701-17 (2015) doi:10.1523/JNEUROSCI.2133-14.2015
